IMP biosynthesis via de novo pathway in Geotalea uraniireducens (strain Rf4) (Geobacter uraniireducens)

Class: Purine metabolism

Sub-pathway: 5-amino-1-(5-phospho-D-ribosyl)imidazole from N(2)-formyl-N(1)-(5-phospho-D-ribosyl)glycinamide
Step 2 of 2: Phosphoribosylformylglycinamidine cyclo-ligase, gene purM (Gura_2153), UniProt A5G3H3, EC 6.3.3.1
  2-formamido-N(1)-(5-O-phospho-beta-D-ribosyl)acetamidine + ATP = 5-amino-1-(5-phospho-beta-D-ribosyl)imidazole + ADP + phosphate + H(+) [RHEA:23032]
  Location: Cytoplasm
  Evidence for the pathway: by sequence model

Sub-pathway: 5-amino-1-(5-phospho-D-ribosyl)imidazole-4-carboxamide from 5-amino-1-(5-phospho-D-ribosyl)imidazole-4-carboxylate
Step 1 of 2: Phosphoribosylaminoimidazole-succinocarboxamide synthase, gene purC (Gura_2868), UniProt A5G5H3, EC 6.3.2.6
  5-amino-1-(5-phospho-D-ribosyl)imidazole-4-carboxylate + L-aspartate + ATP = (2S)-2-[5-amino-1-(5-phospho-beta-D-ribosyl)imidazole-4-carboxamido]succinate + ADP + phosphate + 2 H(+) [RHEA:22628]
  Evidence for the pathway: by sequence model

Sub-pathway: 5-formamido-1-(5-phospho-D-ribosyl)imidazole-4-carboxamide from 5-amino-1-(5-phospho-D-ribosyl)imidazole-4-carboxamide (10-formyl THF route)
Step 1 of 1: Bifunctional purine biosynthesis protein PurH, gene purH (Gura_3847), UniProt A5G879, EC 2.1.2.3, 3.5.4.10
  (6R)-10-formyltetrahydrofolate + 5-amino-1-(5-phospho-beta-D-ribosyl)imidazole-4-carboxamide = 5-formamido-1-(5-phospho-D-ribosyl)imidazole-4-carboxamide + (6S)-5,6,7,8-tetrahydrofolate [RHEA:22192]
  IMP + H2O = 5-formamido-1-(5-phospho-D-ribosyl)imidazole-4-carboxamide [RHEA:18445]
  Evidence for the pathway: by sequence model

Sub-pathway: IMP from 5-formamido-1-(5-phospho-D-ribosyl)imidazole-4-carboxamide
Step 1 of 1: Bifunctional purine biosynthesis protein PurH, gene purH (Gura_3847), UniProt A5G879, EC 2.1.2.3, 3.5.4.10
  (6R)-10-formyltetrahydrofolate + 5-amino-1-(5-phospho-beta-D-ribosyl)imidazole-4-carboxamide = 5-formamido-1-(5-phospho-D-ribosyl)imidazole-4-carboxamide + (6S)-5,6,7,8-tetrahydrofolate [RHEA:22192]
  IMP + H2O = 5-formamido-1-(5-phospho-D-ribosyl)imidazole-4-carboxamide [RHEA:18445]
  Evidence for the pathway: by sequence model
